L-proline biosynthesis in Salinibacter ruber (strain DSM 13855 / M31)

Class: Amino-acid biosynthesis

Sub-pathway: L-glutamate 5-semialdehyde from L-glutamate
Step 1 of 2: Glutamate 5-kinase, gene proB (SRU_1252), UniProt Q2S355, EC 2.7.2.11
  L-glutamate + ATP = L-glutamyl 5-phosphate + ADP [RHEA:14877]
  Location: Cytoplasm
  Function: Catalyzes the transfer of a phosphate group to glutamate to form L-glutamate 5-phosphate.
  Evidence for the pathway: by sequence model
Step 2 of 2: Gamma-glutamyl phosphate reductase, gene proA (SRU_1253), UniProt Q2S354, EC 1.2.1.41
  L-glutamate 5-semialdehyde + phosphate + NADP(+) = L-glutamyl 5-phosphate + NADPH + H(+) [RHEA:19541]
  Location: Cytoplasm
  Function: Catalyzes the NADPH-dependent reduction of L-glutamate 5-phosphate into L-glutamate 5-semialdehyde and phosphate. The product spontaneously undergoes cyclization to form 1-pyrroline-5-carboxylate.
  Evidence for the pathway: by sequence model
